# HLA-DQA2
Organism: Homo sapiens
Protein name: HLA class II histocompatibility antigen, DQ alpha 2 chain

Receptors in cell-cell communication lists:
- CD4 (T-cell surface glycoprotein CD4): listed by CellChatDB (via LIANA), CellChatDB v2, LIANA consensus, NicheNet v2, OmniPath ligrecextra; MHC-II signalling; cell-cell contact; KEGG: hsa04514; stimulation; PMID 11535811
- LAG3 (Lymphocyte activation gene 3 protein): listed by ICELLNET (via LIANA), ICELLNET v2, LIANA consensus, NicheNet v2; Checkpoint: Lag3; PMID 26927206, 22437870